An enzyme

[Reaction]
S-adenosyl-L-methionine + cytidine32/guanosine34 in tRNA = S-adenosyl-L-homocysteine + 2'-O-methylcytidine32/2'-O-methylguanosine34 in tRNA

[Substrates]
S-adenosyl-L-methionine; cytidine32/guanosine34 in tRNA

[Products]
S-adenosyl-L-homocysteine; 2'-O-methylcytidine32/2'-O-methylguanosine34 in tRNA

Name of this enzyme: tRNA (cytidine32/guanosine34-2'-O)-methyltransferase
EC 2.1.1.205
Class: Transferases > Transferring one-carbon groups > Methyltransferases
Systematic name: S-adenosyl-L-methionine:tRNA (cytidine32/guanosine34-2'-O)-methyltransferase
Also called: Trm7p

[Comment]
The enzyme from Saccharomyces cerevisiae catalyses the formation of 2'-O-methylnucleotides at positions 32 and 34 of the yeast tRNAPhe, tRNATrp and, possibly, tRNALeu.

[Orthologs]
tRNA (cytidine32/guanosine34-2'-O)-methyltransferase (FTSJ1, TRM7, K14864): human FTSJ1; budding yeast TRM7; Arabidopsis AT5G01230

[History]
EC 2.1.1.205 created 2011

[References]
Pintard L et al. Trm7p catalyses the formation of two 2'-O-methylriboses in yeast tRNA anticodon loop. EMBO J 21:1811-20 (2002) PMID:11927565
